A lipid-related gene of Mus musculus (LIPID MAPS Proteome Database).

EC Number: 2.4.99.4
Catalytic Activity: CMP-N-acetylneuraminate + beta-D-galactosyl- 1,3-N-acetyl-alpha-D-galactosaminyl-R = CMP + alpha-N- acetylneuraminyl-2,3-beta-D-galactosyl-1,3-N-acetyl-alpha-D- galactosaminyl-R.
Function: It may be responsible for the synthesis of the sequence NeuAc-alpha-2,3-Gal-beta-1,3-GalNAc- found on sugar chains O- linked to Thr or Ser and also as a terminal sequence on certain gangliosides. SIAT4A and SIAT4B sialylate the same acceptor substrates but exhibit different Km values.
Pathway: Protein modification; protein glycosylation.
Ptm: The soluble form derives from the membrane form by proteolytic processing.
Similarity: Belongs to the glycosyltransferase 29 family. {ECO:0000305}.
Subcellular Location: Golgi apparatus, Golgi stack membrane; Single-pass type II membrane protein. Secreted. Note=Membrane- bound form in trans cisternae of Golgi. Secreted into the body fluid.
Tissue Specificity: Highly expressed in submaxillary gland and to a much lesser extent in liver, lung, kidney, heart and brain.
KEGG pathways: Glycosaminoglycan biosynthesis - keratan sulfate; Glycosphingolipid biosynthesis - globo series; Mucin type O-Glycan biosynthesis
Reactome pathways: Keratan sulfate biosynthesis
GO function: beta-galactoside (CMP) alpha-2,3-sialyltransferase activity (IDA)
GO process: N-acetylneuraminate metabolic process (ISS); protein N-linked glycosylation (ISS); protein glycosylation (IDA); protein phosphorylation (IDA); sialylation (ISS)
GO component: extracellular vesicular exosome (IEA); integral component of Golgi membrane (IEA)
Domains: Glycosyl transferase, family 29; Sialyltransferase

Name of this entry: St3gal1, ST3 beta-galactoside alpha-2,3-sialyltransferase 1 (Mus musculus).